Pathway figure: Insights into acute myeloid leukemia via single cell network profiling
Paper: Insights into acute myeloid leukemia via single cell network profiling. Steven M. Kornblau, et al. Clin Lab Int. 2010 Feb-Mar;34(1):12-15. PMC4696776, F2a
Candidate Homo sapiens genes, from OCR of the figure and alias matching: CXCL10, CXCL11, CXCL12, CXCL13, CXCL14, CXCL9, PF4, CXCL1, CXCL2, CXCL3, CXCL5, CXCL6, CXCL8, PPBP, ANGPT1, ANGPT2, ANGPT4, AREG, BDNF, CSF1, EFNA1, EFNA2, EFNA3, EFNA4, EFNA5, EGF, EREG, FGF1, FGF10, FGF16, FGF17, FGF18, FGF19, FGF2, FGF20, FGF21, FGF22, FGF23, FGF3, FGF4, FGF5, FGF6, FGF7, FGF8, FGF9, FLT3LG, HGF, IGF1, IGF2, INS, KITLG, NGF, NTF3, NTF4, PDGFA, PDGFB, PDGFC, PDGFD, PGF, TGFA, VEGFA, VEGFB, VEGFC, VEGFD, CD9, KIT, CSF3, IL27, ABCG2, CXCR4, PRRT2, PRKCA, PRKCB, PRKCD, PRKCE, PRKCG, PRKCH, PRKCI, PRKCQ, PRKCZ, PRKD3, SOAT1, STAT1, STAT2, STAT3, STAT4, STAT6, STAT5A, STAT5B, CREB1, CREB3, CREB5, CREB3L1, CREB3L2, CREB3L3, CREB3L4, CREM, ATF1, ATF2, TAS2R63P, EPHB2, MAPK1, MAPK3, PLCG2, LCP2, AKT1, AKT2, AKT3, PI3, KRAS, HRAS, NRAS, CHEK2

Caption: Figure 2A. Predicting response to induction chemotherapy in AMLA. Modulators and networks assessed. Schematic of the cell signalling pathways probed using SCNP. Signalling node is defined as a combination of a specific proteomic read out in the presence or absence of a specific modulator. Text in blue indicates assay readouts. Biological categories of signalling pathways and nodes are indicated by colour: 1) Chemokine, Cytokine, Growth factor Signal Induction (green), 2) Functional Apoptosis (pink), 3) Phosphatase Regulation/Reactive Oxygen Species (ROS) Stress(purple) and 4) Surface Markers/Drug Transporters (orange).Figure 2B. Apoptosis pathway distinguishes CR in younger patients with AML. Functional apoptosis assays can stratify NR and CR responses in diagnostic AML leukemia samples. Shown in the side panel is a schema for functional apoptosis after DNA damage. In this example the modulator is etoposide and the readouts are cleaved PARP and p-Chk2. The upper left panel shows the AUC of the ROC (0.81) for the signalling node etoposide → p-Chk2, cleaved PARP+. The upper right panel shows the box and whisker plots with standard deviation shown. Circles represent individual patient samples percentage of PARP positive and p–Chk2 negative cells. The frequency of p-CHK2-, Cleaved PARP+ (c-PARP+) apoptotic cells (upper left quadrant of the flow cytometry plots) after overnight exposure to Etoposide was used to quantify apoptosis.Figure 2C. Signalling nodes add value to age alone for induction response stratification. PMA induced p-CREB readout improves upon age as a classifier for response to induction therapy. Significant p-values (slope = 0) for the signalling node were found after accounting for age in the logistic regression model. The ROC plot illustrates CR and NR stratification using the model incorporating the signalling node (PMA → p-CREB) with age.
